pectate lyase
EC 4.2.2.2
Class: Lyases > Carbon-oxygen lyases > Acting on polysaccharides
Systematic name: (1->4)-alpha-D-galacturonan lyase
Also called: polygalacturonic transeliminase; pectic acid transeliminase; polygalacturonate lyase; endopectin methyltranseliminase; pectate transeliminase; endogalacturonate transeliminase; pectic acid lyase; pectic lyase; alpha-1,4-D-endopolygalacturonic acid lyase; PGA lyase; PPase-N; endo-alpha-1,4-polygalacturonic acid lyase; polygalacturonic acid lyase; pectin trans-eliminase; Polygalacturonic acid trans-eliminase

[Reaction]
- Eliminative cleavage of (1->4)-alpha-D-galacturonan to give oligosaccharides with 4-deoxy-alpha-D-galact-4-enuronosyl groups at their non-reducing ends

[Reactions in KEGG]
- Pectic acid(n+2) <=> G10113 + Pectic acid(n) (R06240)
- Pectate <=> 4-(4-Deoxy-alpha-D-gluc-4-enuronosyl)-D-galacturonate + Pectate (R02361)
- Pectate <=> Oligosaccharide with 4-deoxy-alpha-D-gluc-4-enuronosyl group + Pectate (R08694)

[Pathways]
- Pentose and glucuronate interconversions (map00040)
- Metabolic pathways (map01100)

[Comment]
- Favours pectate, the anion, over pectin, the methyl ester (which is the preferred substrate of EC 4.2.2.10, pectin lyase).

[Orthologs]
- pectate lyase C (pelC, K19551)
- pectate lyase (PLY, K22539)
- pectate lyase (pel, K01728): Arabidopsis AT1G04680, AT1G11920, AT59, AT1G30350, AT1G67750, AT2G02720, AT3G01270, AT3G07010, AT3G09540, AT3G24230, AT3G24670, AT3G27400, AT3G53190, PMR6, AT3G55140, AT4G13210, AT4G13710, RHS14, AT4G22090, AT4G24780, AT5G04310, AT5G09280, AT5G15110, AT5G48900, AT5G55720, AT5G63180

[History]
- EC 4.2.2.2 created 1965 as EC 4.2.99.3, transferred 1972 to EC 4.2.2.2, modified 2002

[References]
- ALBERSHEIM P and KILLIAS U. Studies relating to the purification and properties of pectin transeliminase. Arch Biochem Biophys 97:107-15 (1962) PMID:13860094
- EDSTROM RD and PHAFF HJ. PURIFICATION AND CERTAIN PROPERTIES OF PECTIN TRANS-ELIMINASE FROM ASPERGILLUS FONSECAEUS. J Biol Chem 239:2403-8 (1964) PMID:14235514
- EDSTROM RD and PHAFF HJ. ELIMINATIVE CLEAVAGE OF PECTIN AND OF OLIGOGALACTURONIDE METHYL ESTERS BY PECTIN TRANS-ELIMINASE. J Biol Chem 239:2409-15 (1964) PMID:14235515
- NAGEL CW and VAUGHN RH. The degradation of oligogalacturonides by the polygalacturonase of Bacillus polymyxa. Arch Biochem Biophys 94:328-32 (1961) PMID:13727438
- Nasuno S and Starr MP. Polygalacturonic acid trans-eliminase of Xanthomonas campestris. Biochem J 104:178-85 (1967) PMID:6035509
- Mayans O et al. Two crystal structures of pectin lyase A from Aspergillus reveal a pH driven conformational change and striking divergence in the substrate-binding clefts of pectin and pectate lyases. Structure 5:677-89 (1997) PMID:9195887
